# Probable ferric reductase transmembrane component 8 (FRE8, YLR047C, UniProt Q12209); also called Ferric-chelate reductase 8

Organism: Saccharomyces cerevisiae S288C
EC: 1.16.1.7
Location: Membrane; Multi-pass membrane protein
General function: Involved in iron ion binding
Specific function: Required for the uptake of Fe(3+) ions. May participate in the transport of electrons from cytoplasm to an extracellular substrate (Fe(3+) ion) via FAD and heme intermediates. Involved in iron homeostasis

## Metabolites
NAD; NADH; Iron(3+); Iron(2+)

## Gene Ontology
Component: cell part; membrane part; intrinsic to membrane; integral to membrane
Function: iron ion binding; catalytic activity; oxidoreductase activity; electron carrier activity; binding; nucleoside binding; purine nucleoside binding; adenyl nucleotide binding; FAD or FADH2 binding; ion binding; cation binding; metal ion binding; transition metal ion binding

## References
PMID 9169871, PMID 14534306, PMID 16847258